Gluconeogenesis in Pseudoalteromonas translucida (strain TAC 125)

Class: Carbohydrate biosynthesis

Member: Fructose-1,6-bisphosphatase class 1 1, gene fbp1 (PSHAa0463), UniProt Q3IFQ5, EC 3.1.3.11
  beta-D-fructose 1,6-bisphosphate + H2O = beta-D-fructose 6-phosphate + phosphate [RHEA:11064]
  Cofactors: Mg(2+)
  Location: Cytoplasm
  Evidence for the pathway: by sequence model
Member: Fructose-1,6-bisphosphatase class 1 2, gene fbp2 (PSHAa1742), UniProt Q3IH61, EC 3.1.3.11
  beta-D-fructose 1,6-bisphosphate + H2O = beta-D-fructose 6-phosphate + phosphate [RHEA:11064]
  Cofactors: Mg(2+)
  Location: Cytoplasm
  Evidence for the pathway: by sequence model
Member: Fructose-1,6-bisphosphatase class 1 3, gene fbp3 (PSHAb0549), UniProt Q3ICJ5, EC 3.1.3.11
  beta-D-fructose 1,6-bisphosphate + H2O = beta-D-fructose 6-phosphate + phosphate [RHEA:11064]
  Cofactors: Mg(2+)
  Location: Cytoplasm
  Evidence for the pathway: by sequence model
Member: Phosphoenolpyruvate carboxykinase (ATP), gene pckA (PSHAa0228), UniProt Q3ILP3, EC 4.1.1.49
  oxaloacetate + ATP = phosphoenolpyruvate + ADP + CO2 [RHEA:18617]
  Cofactors: Mn(2+)
  Location: Cytoplasm
  Function: Involved in the gluconeogenesis. Catalyzes the conversion of oxaloacetate (OAA) to phosphoenolpyruvate (PEP) through direct phosphoryl transfer between the nucleoside triphosphate and OAA.
  Evidence for the pathway: by sequence model
Member: Glucose-6-phosphate isomerase, gene pgi (PSHAa1139), UniProt Q3IKH4, EC 5.3.1.9
  alpha-D-glucose 6-phosphate = beta-D-fructose 6-phosphate [RHEA:11816]
  Location: Cytoplasm
  Function: Catalyzes the reversible isomerization of glucose-6-phosphate to fructose-6-phosphate.
  Evidence for the pathway: by sequence model
Member: Triosephosphate isomerase, gene tpiA (PSHAa0873), UniProt Q3IE60, EC 5.3.1.1
  D-glyceraldehyde 3-phosphate = dihydroxyacetone phosphate [RHEA:18585]
  Location: Cytoplasm
  Evidence for the pathway: by sequence model
